Organism: Homo sapiens

Ligands in cell-cell communication lists:
1. NGF (Beta-nerve growth factor): listed by Baccin 2019 (via LIANA), CellTalkDB, Cellinker (via LIANA), ConnectomeDB2025, EMBRACE (via LIANA), ICELLNET v2, LIANA consensus, LRdb, NicheNet v1, OmniPath ligrecextra, Qiao 2014, Ramilowski 2015, connectomeDB2020, iTALK; secreted ligand; literature supported; predicted; growth factor; PMID 15710408

Receptor: SORCS3
Protein name: VPS10 domain-containing receptor SorCS3